# BARD1 mutation
KEGG variant 580v1, Homo sapiens
Type: Loss of function
Gene: BARD1  BRCA1 associated RING domain 1

[Variations]
  mutations; OmimVar: 601593

[Networks]
  Double-strand break repair (nt06506)
  Interstrand crosslink repair (nt06508)

[Diseases]
  Breast cancer (H00031)

[References]
  Karppinen SM et al. Mutation screening of the BARD1 gene: evidence for involvement of the Cys557Ser allele in hereditary susceptibility to breast cancer. J Med Genet 41:e114 (2004) doi:10.1136/jmg.2004.020669
  Tarsounas M and Sung P. The antitumorigenic roles of BRCA1-BARD1 in DNA repair and replication. Nat Rev Mol Cell Biol 21:284-299 (2020) doi:10.1038/s41580-020-0218-z
